Amitrole
Cricetinae, Comparative Toxicogenomics Database, MeSH D000640

Amitrole results in decreased activity of protein:
- CAT (PMID 12543247)

Interactions in context:
- [Amitrole results in decreased activity of CAT protein] which results in increased susceptibility to Carmustine (PMID 12543247)
